MNXR206048: reaction in the MetaNetX namespace

Reaction: acetyl-CoA + Malonyl-[acyl-carrier protein] = CO2 + Acetoacetyl-ACP + CoA
Not balanced or not checked.
Compounds:
- acetyl-CoA (MNXM1104266; chebi:57288), C23H34N7O17P3S, charge -4, SMILES CC(=O)SCCNC(=O)CCNC(=O)[C@H](O)C(C)(C)COP(=O)([O-])OP(=O)([O-])OC[C@H]1O[C@@H](N2C=NC3=C2N=CN=C3N)[C@H](O)[C@@H]1OP(=O)([O-])[O-]
- Malonyl-[acyl-carrier protein] (MNXM1564024; vmhM:malACP), C3H3O3S*, charge 0, SMILES [*]SC(=O)CC(=O)O
- CO2 (MNXM13; chebi:16526), CO2, charge 0, SMILES O=C=O
- Acetoacetyl-ACP (MNXM1563894; vmhM:actACP), C15H25N2O9PS*, charge -1, SMILES [*]OP(=O)([O-])OCC(C)(C)C(O)C(=O)NCCC(=O)NCCSC(=O)CC(C)=O
- CoA (MNXM727276; chebi:57287), C21H32N7O16P3S, charge -4, SMILES CC(C)(COP(=O)([O-])OP(=O)([O-])OC[C@H]1O[C@@H](N2C=NC3=C2N=CN=C3N)[C@H](O)[C@@H]1OP(=O)([O-])[O-])[C@@H](O)C(=O)NCCC(=O)NCCS

The same reaction in each source database:
- VMH MALACPS: Carbon dioxide + Coenzyme A + Acetoacetyl-ACP => h + Acetyl-CoA + Malonyl-[acyl-carrier protein]
